Pathway: L-proline biosynthesis
Organism: Synechococcus sp. (strain JA-2-3B'a(2-13)) (Cyanobacteria bacterium Yellowstone B-Prime)

Class: Amino-acid biosynthesis

Sub-pathway: L-glutamate 5-semialdehyde from L-glutamate
Step 1 of 2: Glutamate 5-kinase, gene proB (CYB_0519), UniProt Q2JNZ0, EC 2.7.2.11
  L-glutamate + ATP = L-glutamyl 5-phosphate + ADP [RHEA:14877]
  Location: Cytoplasm
  Evidence for the pathway: by sequence model
Step 2 of 2: Gamma-glutamyl phosphate reductase, gene proA (CYB_0823), UniProt Q2JN71, EC 1.2.1.41
  L-glutamate 5-semialdehyde + phosphate + NADP(+) = L-glutamyl 5-phosphate + NADPH + H(+) [RHEA:19541]
  Location: Cytoplasm
  Evidence for the pathway: by sequence model
